EC 1.1.1.418: plant 3beta-hydroxysteroid-4alpha-carboxylate 3-dehydrogenase (decarboxylating) (BRENDA)
Reaction: a 3beta-hydroxysteroid-4alpha-carboxylate + NAD+ = a 3-oxosteroid + CO2 + NADH
Class: Oxidoreductases > Acting on the CH-OH group of donors > With NAD+ or NADP+ as acceptor
Synonyms: 3beta-HSD/D1, 3beta-HSD/D2, 3beta-hydroxysteroid dehydrogenase/C-4 decarboxylase, 3beta-hydroxysteroid dehydrogenases/C-4 decarboxylase, 3beta-hydroxysteroid-dehydrogenase/C4-decarboxylase, 3betaHSD/D, 3betaHSD/D1, 3betaHSD/D2, 4alpha-carboxysterol-C3-dehydrogenase/C4-decarboxylase, 4alpha-CD
MetaCyc pathways: 24-epi-campesterol, fucosterol, and clionasterol biosynthesis (diatoms); cholesterol biosynthesis (algae, late side-chain reductase); cholesterol biosynthesis (diatoms); cholesterol biosynthesis (plants, early side-chain reductase); phytosterol biosynthesis (plants)

Protein in Arabidopsis thaliana: 3BETAHSD/D2 (Q67ZE1), 3BETAHSD/D1 (Q9FX01) [Rahier 2006]; studied in [Rahier 2009]
Natural substrates and products in Arabidopsis thaliana: a 3beta-hydroxysteroid-4alpa-carboxylate + NAD+ -> a 3-oxosteroid + CO2 + NADH + H+ [Rahier 2006]
Substrates and products in Arabidopsis thaliana: 3alpha-deutero-4alpha-carboxy-cholest-7-en-3beta-ol + NAD+ -> ? + CO2 + NADH + H+ [Rahier 2006]; 4alpha-carboxy-4beta,14alpha-dimethyl-9beta,19-cycloergost-24(241)-en-3beta-ol + NAD+ -> 4alpha,14alpha-dimethyl-9beta,19-cyclo-ergost-24(241)-en-3-one + CO2 + NADH + H+ [Rahier 2006]; 4alpha-carboxy-4beta-methyl-cholest-8,24-dien-3beta-ol + NAD+ -> 4alpha-methyl-cholest-8,24-dien-3-one + CO2 + NADH + H+ [Rahier 2006]; 4alpha-carboxy-cholest-7-en-3alpha-ol + NAD+ -> cholest-7-en-3-one + CO2 + NADH + H+ [Rahier 2006]; 4alpha-carboxy-cholest-7-en-3beta-ol + NAD+ -> cholest-7-en-3-one + CO2 + NADH + H+ [Rahier 2006]; 4alpha-carboxy-stigmasta-7,24(241)-dien-3beta-ol + NAD+ -> stigmasta-7,24(241)-dien-3-one + CO2 + NADH + H+ [Rahier 2006]; 3beta-hydroxy,4alpha-carboxy-4beta,14alpha-dimethyl-9beta,19-cyclo-5alpha-sterol + NAD+ -> 4alpha,14-dimethyl-5alpha,9beta-9,19-cycloergost-24(28)-en-3beta-ol + CO2 + NADH + H+ [Rahier 2009]; 4alpha-carboxy-4beta,14alpha-dimethyl-9beta,19-cyclo-5alpha-cholest-24-en-3beta-ol + NAD+ -> cholest-7-en-3-one + CO2 + NADH + H+ [Rahier 2009]; 4alpha-carboxy-4beta-methyl-cholest-8,24-dien-3beta-ol + NAD+ -> ? + CO2 + NADH + H+ [Rahier 2009]; 4alpha-carboxy-cholest-7-en-3beta-ol + NAD+ -> ? + CO2 + NADH + H+ [Rahier 2009]; 4alpha-methyl-cholest-8,24-dien-3-one + NAD+ -> ? + CO2 + NADH + H+ [Rahier 2009]
Cofactors in Arabidopsis thaliana: NAD+ [Rahier 2006]; NAD+ (strong preference for NAD+) [Rahier 2009]
KM in Arabidopsis thaliana: 0.0031 mM for NAD+ (isoform 3betaHSD/D2, at 30°C, pH not specified in the publication) [Rahier 2006]; 0.008 mM for NAD+ (isoform 3betaHSD/D1, at 30°C, pH not specified in the publication) [Rahier 2006]; 0.081 mM for 3alpha-deutero-4alpha-carboxy-cholest-7-en-3beta-ol (isoform 3betaHSD/D2, at 30°C, pH not specified in the publication) [Rahier 2006]; 0.087 mM for 4alpha-carboxy-cholest-7-en-3beta-ol (isoform 3betaHSD/D2, at 30°C, pH not specified in the publication) [Rahier 2006]; 0.112 mM for 3alpha-deutero-4alpha-carboxy-cholest-7-en-3beta-ol (isoform 3betaHSD/D1, at 30°C, pH not specified in the publication) [Rahier 2006]; 0.134 mM for 4alpha-carboxy-cholest-7-en-3beta-ol (isoform 3betaHSD/D1, at 30°C, pH not specified in the publication) [Rahier 2006]; 0.204 mM for 4alpha-carboxy-4beta-methyl-cholest-8,24-dien-3beta-ol (isoform 3betaHSD/D2, at 30°C, pH not specified in the publication) [Rahier 2006]; 0.274 mM for 4alpha-carboxy-4beta-methyl-cholest-8,24-dien-3beta-ol (isoform 3betaHSD/D1, at 30°C, pH not specified in the publication) [Rahier 2006]; 0.383 mM for 4alpha-carboxy-cholest-7-en-3alpha-ol (isoform 3betaHSD/D1, at 30°C, pH not specified in the publication) [Rahier 2006]; 0.655 mM for 4alpha-carboxy-cholest-7-en-3alpha-ol (isoform 3betaHSD/D2, at 30°C, pH not specified in the publication) [Rahier 2006]; 0.11 mM for 4alpha-carboxy-cholest-7-en-3beta-ol (mutant enzyme S133A, pH and temperature not specified in the publication) [Rahier 2009]; 0.13 mM for 4alpha-carboxy-cholest-7-en-3beta-ol (wild type enzyme, pH and temperature not specified in the publication) [Rahier 2009]; 0.2 mM for 4alpha-carboxy-4beta-methyl-cholest-8,24-dien-3beta-ol (mutant enzyme S133A, pH and temperature not specified in the publication) [Rahier 2009]; 0.26 mM for 4alpha-carboxy-4beta-methyl-cholest-8,24-dien-3beta-ol (wild type enzyme, pH and temperature not specified in the publication) [Rahier 2009]; 0.51 mM for 4alpha-carboxy-cholest-7-en-3beta-ol (mutant enzyme S133T, pH and temperature not specified in the publication) [Rahier 2009]; 0.77 mM for 4alpha-carboxy-4beta-methyl-cholest-8,24-dien-3beta-ol (mutant enzyme S133T, pH and temperature not specified in the publication) [Rahier 2009]
Localisation in Arabidopsis thaliana: microsome [Rahier 2006]
Variants in Arabidopsis thaliana: D39V (inactive) [Rahier 2009]; D70A (inactive) [Rahier 2009]; D70V (inactive) [Rahier 2009]; K163I (inactive) [Rahier 2009]; R318I (the mutant shows slightly reduced activity compared to the wild type enzyme) [Rahier 2009]; R326I (inactive) [Rahier 2009]; S131A (the mutant shows reduced activity compared to the wild type enzyme) [Rahier 2009]; S133A (the mutant shows reduced activity compared to the wild type enzyme) [Rahier 2009]; S133T (the mutant shows reduced activity compared to the wild type enzyme) [Rahier 2009]; S133Y (inactive) [Rahier 2009]; T129V (inactive) [Rahier 2009]; Y159F (inactive) [Rahier 2009]
Subunits in Arabidopsis thaliana: x * 42000, SDS-PAGE [Rahier 2009]
Cloning in Arabidopsis thaliana: expressed in Saccharomyces cerevisiae strain erg26 SDG200 [Rahier 2006]; expressed in Saccharomyces cerevisiae strain erg26 [Rahier 2009]
Names used in Arabidopsis thaliana: 3beta-hydroxysteroid dehydrogenase/C-4 decarboxylase [Rahier 2006]; 3betaHSD/D1 (isoform) [Rahier 2006]; 3betaHSD/D2 (isoform) [Rahier 2006]; 3beta-hydroxysteroid-dehydrogenase/C4-decarboxylase [Rahier 2009]; 3betaHSD/D [Rahier 2009]

Protein in Zea mays: studied in [Rondet 1999]
Natural substrates and products in Zea mays: a 3beta-hydroxysteroid-4alpha-carboxylate + NAD+ -> a 3-oxosteroid + CO2 + NADH + H+ [Rondet 1999]
Substrates and products in Zea mays: 4alpha-carboxy-5alpha-stigmastane-3beta-ol + NAD+ -> stigmastane-3-one + CO2 + NADH + H+ [Rondet 1999]; 4alpha-carboxy-cholest-7-en-3beta-ol + NAD+ -> cholest-7-en-3-one + CO2 + NADH + H+ [Rondet 1999]; 4alpha-[242-3H]carboxy-5alpha-stigmasta-7,24(241)-dien-3beta-ol + NAD+ -> ? + CO2 + NADH + H+ [Rondet 1999]; 4beta,14alpha-[241-3H]dimethyl-4alpha-carboxy-5alpha-ergosta-9beta,19-cyclo-24(241)-en-3beta-ol + NAD+ -> ? + CO2 + NADH + H+ [Rondet 1999]; the decarboxylation reaction is independent of molecular oxygen [Rondet 1999]
Cofactors in Zea mays: NAD+ (NAD+ is more efficient than NADP+) [Rondet 1999]
Localisation in Zea mays: microsome [Rondet 1999]
Subunits in Zea mays: x * 45000, enzyme in sodium cholate, SDS-PAGE [Rondet 1999]
Stability in Zea mays: treatment of microsomes with sodium cholate at a final concentration of 1% (10 mg/ml) leads to 58% solubilization of the enzyme activity, while Brij W-1 at a final concentration of 1% (10 mg/ml) yields 115% recovery of the initial enzyme activity [Rondet 1999]
Purification in Zea mays: DEAE-Trisacryl column chromatography, Cibacron blue 3GA agarose dye chromatography, and Sephacryl S-100 gel filtration [Rondet 1999]
Names used in Zea mays: 4alpha-carboxysterol-C3-dehydrogenase/C4-decarboxylase [Rondet 1999]; 4alpha-CD [Rondet 1999]

References:
[Rondet 1999] Rondet, S.; Taton, M.; Rahier, A. Identification, characterization, and partial purification of 4apha-carboxysterol-C3-dehydrogenase/C4-decarboxylase from Zea mays (1999), Arch. Biochem. Biophys., 366, 249-260 .
[Rahier 2006] Rahier, A.; Darnet, S.; Bouvier, F.; Camara, B.; Bard, M. Molecular and enzymatic characterizations of novel bifunctional 3beta-hydroxysteroid dehydrogenases/C-4 decarboxylases from Arabidopsis thaliana (2006), J. Biol. Chem., 281, 27264-27277 .
[Rahier 2009] Rahier, A.; Bergdoll, M.; Genot, G.; Bouvier, F.; Camara, B. Homology modeling and site-directed mutagenesis reveal catalytic key amino acids of 3beta-hydroxysteroid-dehydrogenase/C4-decarboxylase from Arabidopsis[C][W] (2009), Plant Physiol., 149, 1872-1886 .